Atf2 (MGI:MGI:109349)
Organism: Mus musculus
Type: Gene Ontology causal activity model

Annotated activities:
- Atf2 has DNA binding [PMID 12220541]
- Atf2 has DNA-binding transcription activator activity, RNA polymerase II-specific; input Pparg; occurs in SO:0001668 [PMID 19948881]
- Atf2 has DNA-binding transcription factor activity [PMID 8798441]
- Atf2 has chromatin binding; input Tgfb2 [PMID 17767158]
- Atf2 acts causally upstream of or within positive regulation of transcription by RNA polymerase II [PMID 19948881]
- Atf2 acts causally upstream of or within outflow tract morphogenesis [PMID 17767158]
- Atf2 acts causally upstream of or within adipose tissue development (results in development of white fat) [PMID 19948881]
- Atf2 acts causally upstream of or within positive regulation of transforming growth factor beta2 production [PMID 17767158]
- Atf2 acts causally upstream of or within fat cell differentiation (occurs in white fat; results in acquisition of features of white adipocyte) [PMID 19948881]
- Atf2 has protein binding; input Jdp2 [PMID 11231009]
Other statements:
- Atf2 (located in membrane) [PMID 15030387]
- Atf2 (located in nucleus) [PMID 8798441]